Organism: Homo sapiens
EC: 3.2.1.21, 3.2.1.46, 3.2.1.45
Location: Cytoplasm; cytosol
General function: Involved in hydrolase activity, hydrolyzing O-glycosyl compounds
Specific function: Glycosidase probably involved in the intestinal absorption and metabolism of dietary flavonoid glycosides. Able to hydrolyze a broad variety of glycosides including phytoestrogens, flavonols, flavones, flavanones and cyanogens. Possesses beta-glycosylceramidase activity and may be involved in a nonlysosomal catabolic pathway of glycosylceramide.
Domains: Glyco_hydro_1 (PF00232)

## Reactions
11-hydroxy-7-(4-hydroxy-3,5-dimethoxyphenyl)-3-(4-hydroxyphenyl)-6-{[3,4,5-trihydroxy-6-(hydroxymethyl)oxan-2-yl]oxy}-2λ⁴,8-dioxatricyclo[7.3.1.0⁵,¹³]trideca-1(13),2,4,6,9,11-hexaen-2-ylium = Pigment A aglycone (predicted data)
Cellobiose + Water = D-Glucose (experimental data; R00026)
reaction R02558 (experimental data)
Cellulose + Water = Cellulose + D-Glucose (experimental data; R02887)
reaction R02985 (experimental data)
D-Glucoside + Water = ROH+alpha-D-Glucose (experimental data; R03527)
Cyanoglycoside + Water = Cyanohydrin + D-Glucose (experimental data; R04949)
reaction R04998 (experimental data)
reaction R10035 (experimental data)
reaction R10039 (experimental data)
reaction R10040 (experimental data)
Malvidin 3-galactoside = 3,5,7-trihydroxy-2-(4-hydroxy-3,5-dimethoxyphenyl)-1λ⁴-chromen-1-ylium (predicted data)

## Pathways
Cyanoamino acid metabolism (map00460); Starch and sucrose metabolism (map00500)

## Associated metabolites
Sodium; Cellobiose (PMID 18752931); D-Glucose; Water; alpha-D-Glucose; Prunasin; Mandelonitrile; Amygdalin; cis-Melilotoside; 4-Hydroxycinnamic acid; Dhurrin; (S)-4-Hydroxymandelonitrile; Lotaustralin; (2R)-2-Hydroxy-2-methylbutanenitrile; Linamarin; Acetone cyanohydrin; Malvidin 3-galactoside

## Gene Ontology
Biological process: glycosylceramide catabolic process; phospholipid metabolic process; small molecule metabolic process; glycoside catabolic process; carbohydrate metabolic process
Cellular component: cytosol
Function: ion binding; cation binding; binding; catalytic activity; hydrolase activity; hydrolase activity, acting on glycosyl bonds; hydrolase activity, hydrolyzing o-glycosyl compounds
Molecular function: beta-galactosidase activity; cation binding; beta-glucosidase activity; glycosylceramidase activity
Process: metabolic process; primary metabolic process; carbohydrate metabolic process

## References
PMID 15489334, PMID 11043382, PMID 11389701, PMID 11784319, PMID 12667141, PMID 12594539, PMID 17595169, PMID 17555766, PMID 18662675, PMID 15322500

Protein: Cytosolic beta-glucosidase (gene GBA3, UniProt Q9H227, HMDBP03061); also called Cytosolic beta-glucosidase-like protein 1